Relations of Homo sapiens DANT2 in Comparative Toxicogenomics Database, through Pathway Commons

DANT2 is affected by sodium arsenite [PMID 29301061].